L-histidine biosynthesis in Cutibacterium acnes (strain DSM 16379 / KPA171202) (Propionibacterium acnes)

Class: Amino-acid biosynthesis

Sub-pathway: L-histidine from 5-phospho-alpha-D-ribose 1-diphosphate
Step 2 of 9: Phosphoribosyl-ATP pyrophosphatase, gene hisE (PPA1418), UniProt Q6A7U7, EC 3.6.1.31
  1-(5-phospho-beta-D-ribosyl)-ATP + H2O = 1-(5-phospho-beta-D-ribosyl)-5'-AMP + diphosphate + H(+) [RHEA:22828]
  Location: Cytoplasm
  Evidence for the pathway: by sequence model
Step 3 of 9: Phosphoribosyl-AMP cyclohydrolase, gene hisI (PPA1126), UniProt Q6A8P2, EC 3.5.4.19
  1-(5-phospho-beta-D-ribosyl)-5'-AMP + H2O = 1-(5-phospho-beta-D-ribosyl)-5-[(5-phospho-beta-D-ribosylamino)methylideneamino]imidazole-4-carboxamide [RHEA:20049]
  Cofactors: Mg(2+), Zn(2+)
  Location: Cytoplasm
  Evidence for the pathway: by sequence model
Step 4 of 9: 1-(5-phosphoribosyl)-5-[(5-phosphoribosylamino)methylideneamino] imidazole-4-carboxamide isomerase, gene hisA (PPA1156), UniProt Q6A8L1, EC 5.3.1.16
  1-(5-phospho-beta-D-ribosyl)-5-[(5-phospho-beta-D-ribosylamino)methylideneamino]imidazole-4-carboxamide = 5-[(5-phospho-1-deoxy-D-ribulos-1-ylimino)methylamino]-1-(5-phospho-beta-D-ribosyl)imidazole-4-carboxamide [RHEA:15469]
  Location: Cytoplasm
  Evidence for the pathway: by sequence model
Step 5 of 9: Imidazole glycerol phosphate synthase subunit HisF, gene hisF (PPA1376), UniProt Q6A7Y8, EC 4.3.2.10
  5-[(5-phospho-1-deoxy-D-ribulos-1-ylimino)methylamino]-1-(5-phospho-beta-D-ribosyl)imidazole-4-carboxamide + L-glutamine = D-erythro-1-(imidazol-4-yl)glycerol 3-phosphate + 5-amino-1-(5-phospho-beta-D-ribosyl)imidazole-4-carboxamide + L-glutamate + H(+) [RHEA:24793]
  Location: Cytoplasm
  Function: IGPS catalyzes the conversion of PRFAR and glutamine to IGP, AICAR and glutamate. The HisF subunit catalyzes the cyclization activity that produces IGP and AICAR from PRFAR using the ammonia provided by the HisH subunit.
  Evidence for the pathway: by sequence model
Step 5 of 9: Imidazole glycerol phosphate synthase subunit HisH, gene hisH (PPA1155), UniProt Q6A8L2, EC 4.3.2.10, 3.5.1.2
  5-[(5-phospho-1-deoxy-D-ribulos-1-ylimino)methylamino]-1-(5-phospho-beta-D-ribosyl)imidazole-4-carboxamide + L-glutamine = D-erythro-1-(imidazol-4-yl)glycerol 3-phosphate + 5-amino-1-(5-phospho-beta-D-ribosyl)imidazole-4-carboxamide + L-glutamate + H(+) [RHEA:24793]
  L-glutamine + H2O = L-glutamate + NH4(+) [RHEA:15889]
  Location: Cytoplasm
  Evidence for the pathway: by sequence model
Step 6 of 9: Imidazoleglycerol-phosphate dehydratase, gene hisB (PPA1154), UniProt Q6A8L3, EC 4.2.1.19
  D-erythro-1-(imidazol-4-yl)glycerol 3-phosphate = 3-(imidazol-4-yl)-2-oxopropyl phosphate + H2O [RHEA:11040]
  Location: Cytoplasm
  Evidence for the pathway: by sequence model
Step 7 of 9: Histidinol-phosphate aminotransferase, gene hisC (PPA1153), UniProt Q6A8L4, EC 2.6.1.9
  L-histidinol phosphate + 2-oxoglutarate = 3-(imidazol-4-yl)-2-oxopropyl phosphate + L-glutamate [RHEA:23744]
  Cofactors: pyridoxal 5'-phosphate
  Evidence for the pathway: by sequence model
Step 9 of 9: Histidinol dehydrogenase, gene hisD (PPA1152), UniProt Q6A8L5, EC 1.1.1.23
  L-histidinol + 2 NAD(+) + H2O = L-histidine + 2 NADH + 3 H(+) [RHEA:20641]
  Cofactors: Zn(2+)
  Evidence for the pathway: by sequence model
